An enzyme

## Reaction
ATP + glutarate + CoA = ADP + phosphate + glutaryl-CoA

## Reactions in KEGG
ATP + Glutarate + CoA <=> ADP + Orthophosphate + Glutaryl-CoA (R02402)

## Substrates
ATP; glutarate; CoA

## Products
ADP; phosphate; glutaryl-CoA

## Pathways
Fatty acid degradation (map00071)
Lysine degradation (map00310)
Metabolic pathways (map01100)

This enzyme is glutarate---CoA ligase.
EC 6.2.1.6
Class: Ligases > Forming carbon-sulfur bonds > Acid-thiol ligases
Systematic name: glutarate:CoA ligase (ADP-forming)
Also called: glutaryl-CoA synthetase; glutaryl coenzyme A synthetase

## Comment
GTP or ITP can act instead of ATP.

## History
EC 6.2.1.6 created 1961

## References
MENON GK et al. Enzymic synthesis of glutaryl-coenzyme A. Biochim Biophys Acta 44:375-7 (1960) PMID:13769477
